# yffB-dapE-ypfN

Organism: Escherichia coli K-12 MG1655
Source: RegulonDB 14.5
Location: 2591247-2592962, forward strand
Promoter sequences: the transcription start is the capital letter

Genes in order:
1. yffB (b2471): putative reductase YffB
2. dapE (b2472): succinyl-diaminopimelate desuccinylase
3. ypfN (b4547): PF13980 family protein YpfN

Transcription units:
- yffB, dapE, ypfN, from promoter yffBp (sigma70). Weak evidence, PMID 1644752.
- dapE, ypfN, from promoter dapEp (sigma70), start -47 from dapE, sequence aaatgcctgcaattatcaaacgtccattgctctgcgtgcccggtaagcctatgctgctggGtttcagtgattccagttatc. Weak evidence, PMID 1644752.
